RACGAP1
Organism: Homo sapiens

Complexes listed under this subunit:
1. RACGAP1 x2 [PDB; PDB:3wps, PDB:4b6d, PDB:3wpq]
2. HT_DM_Cluster245: GTPBP1, KIF23, RACGAP1 [Compleat; PMID 22036573]
3. KIF23-RACGAP1 complex: KIF23, RACGAP1 [CORUM, Havugimana2012, hu.MAP2; PMID 11782313]
4. ECT2-KIF23-RACGAP1 complex: KIF23, RACGAP1, ECT2 [CORUM, Compleat; PMID 16236794, 11782313]